Organism: Homo sapiens
Source: Almen2009, classes

Members (2):
1. UPK3A, UPK3BL1

Category: StructuralAndAdhesion;UPK3